Curated chemical-gene interactions, Comparative Toxicogenomics Database
Organism: Sus scrofa

The compound results in increased expression of protein:
- HIF1A (PMID 11514583)

Interactions in context:
- AKT1 protein mutant form inhibits the reaction [the compound results in increased expression of HIF1A protein] (PMID 11514583)
- 2,3-dimethoxy-1,4-naphthoquinone inhibits the reaction [the compound results in increased expression of HIF1A protein] (PMID 11514583)
- Genistein inhibits the reaction [the compound results in increased expression of HIF1A protein] (PMID 11514583)
- PIK3R1 protein mutant form inhibits the reaction [the compound results in increased expression of HIF1A protein] (PMID 11514583)
- Wortmannin inhibits the reaction [the compound results in increased expression of HIF1A protein] (PMID 11514583)

Compound: S-Nitrosoglutathione (MeSH D026422)
